U 0126
Danio rerio, Comparative Toxicogenomics Database, MeSH C113580

U 0126 results in increased expression of mRNA:
- cyp1a, cyp3a65, gstp1.2 (PMID 26494252)

U 0126 results in decreased phosphorylation of protein:
- mapk1, mapk3 (PMID 26494252)

Interactions in context:
- U 0126 inhibits the reaction [bisphenol A results in increased phosphorylation of MAPK1 protein] (PMID 26490843)
- U 0126 inhibits the reaction [bisphenol A results in increased phosphorylation of MAPK3 protein] (PMID 26490843)

Effects on cell and tissue processes:
- U 0126 inhibits the reaction [bisphenol A results in decreased oocyte maturation], in Oocytes (PMID 26490843)
- U 0126 inhibits the reaction [bisphenol A results in decreased otolith formation], in Embryo, Nonmammalian (PMID 37752410)
